tRNA uridine
KEGG compound C00868
Also called: Uracil in tRNA

Properties:
Formula: C9H13N2O9P(C5H8O6PR)n(C5H8O6PR)n

Reactions:
S-Adenosyl-L-methionine + tRNA uridine <=> 5'-Methylthioadenosine + 3-[(3S)-3-Amino-3-carboxypropyl]-uridine in tRNA (R03019, EC 2.5.1.25)
tRNA uridine <=> tRNA pseudouridine (R03020, EC 5.4.99.12)
tRNA uridine + [Enzyme]-S-sulfanylcysteine + ATP <=> tRNA containing 2-thiouridine + [Enzyme]-cysteine + AMP + Diphosphate (R08700, EC 2.8.1.13)
tRNA cytosine + H2O <=> tRNA uridine + Ammonia (R10232, EC 3.5.4.35)

Pathways:
Sulfur relay system (map04122)

Cross-references:
PubChem: 4125
ChEBI: 17554
